3,4-dihydroxyphenylethanol
Homo sapiens, Comparative Toxicogenomics Database, MeSH C005975

3,4-dihydroxyphenylethanol results in increased expression of mRNA:
- EGR1, FASTK, GADD45A, JUN, RAB2A (PMID 12482581)

3,4-dihydroxyphenylethanol results in increased expression of protein modified form:
- JUN, MAPK1, MAPK3 (PMID 12482581)

3,4-dihydroxyphenylethanol results in increased expression of protein:
- EGR1, JUN (PMID 12482581)

3,4-dihydroxyphenylethanol results in increased phosphorylation of protein:
- BCL2 (PMID 12482581)

3,4-dihydroxyphenylethanol results in decreased expression of mRNA:
- CDC25A (PMID 12482581)

3,4-dihydroxyphenylethanol results in increased activity of protein:
- SOD2 (PMID 21384152)

Interactions in context:
- 3,4-dihydroxyphenylethanol inhibits the reaction [Acrylamide results in increased activity of CASP3 protein] (PMID 21777647)
- [Vitamin E co-treated with Quercetin co-treated with kaempferol co-treated with 3,4-dihydroxyphenylethanol] results in decreased expression of CCL5 mRNA (PMID 16797527)
- [Vitamin E co-treated with Quercetin co-treated with kaempferol co-treated with 3,4-dihydroxyphenylethanol] results in increased expression of CYCB mRNA (PMID 16797527)
- 2-(2-amino-3-methoxyphenyl)-4H-1-benzopyran-4-one inhibits the reaction [3,4-dihydroxyphenylethanol results in increased expression of EGR1 mRNA] (PMID 12482581)
- SB 203580 promotes the reaction [3,4-dihydroxyphenylethanol results in increased expression of EGR1 mRNA] (PMID 12482581)
- 3,4-dihydroxyphenylethanol inhibits the reaction [Acrylamide results in increased activity of GSR protein] (PMID 21777647)
- 3,4-dihydroxyphenylethanol inhibits the reaction [Lipopolysaccharides results in increased expression of ICAM1 protein] (PMID 12615669)
- [Vitamin E co-treated with Quercetin co-treated with kaempferol co-treated with 3,4-dihydroxyphenylethanol] results in decreased expression of IL5 mRNA (PMID 16797527)
- [Vitamin E co-treated with Quercetin co-treated with kaempferol co-treated with 3,4-dihydroxyphenylethanol] results in decreased expression of IL6 mRNA (PMID 16797527)
- 3,4-dihydroxyphenylethanol inhibits the reaction [Tetradecanoylphorbol Acetate results in increased expression of MMP9 mRNA] (PMID 22595400)
- 3,4-dihydroxyphenylethanol inhibits the reaction [Tetradecanoylphorbol Acetate results in increased secretion of MMP9 protein] (PMID 22595400)
- 3,4-dihydroxyphenylethanol inhibits the reaction [Acrolein results in decreased expression of NFE2L1 mRNA] (PMID 20938484)
- 3,4-dihydroxyphenylethanol inhibits the reaction [Acrolein results in decreased expression of NFE2L1 protein] (PMID 20938484)
- 3,4-dihydroxyphenylethanol inhibits the reaction [Tetradecanoylphorbol Acetate results in increased expression of PTGS2 mRNA] (PMID 22595400)
- 3,4-dihydroxyphenylethanol inhibits the reaction [[Tetradecanoylphorbol Acetate results in increased expression of PTGS2 protein] which results in increased chemical synthesis of Dinoprostone] (PMID 22595400)
- 3,4-dihydroxyphenylethanol inhibits the reaction [Tetradecanoylphorbol Acetate results in increased localization of and results in increased activity of RELA protein] (PMID 22595400)
- [Vitamin E co-treated with Quercetin co-treated with kaempferol co-treated with 3,4-dihydroxyphenylethanol] results in increased expression of RPA3 mRNA (PMID 16797527)
- 3,4-dihydroxyphenylethanol inhibits the reaction [Lipopolysaccharides results in increased expression of SELE protein] (PMID 12615669)
- [Vitamin E co-treated with Quercetin co-treated with kaempferol co-treated with 3,4-dihydroxyphenylethanol] results in decreased expression of STAT2 mRNA (PMID 16797527)
- 3,4-dihydroxyphenylethanol inhibits the reaction [Acrolein results in decreased expression of TFAM mRNA] (PMID 20938484)
- 3,4-dihydroxyphenylethanol inhibits the reaction [TNF protein results in increased expression of VCAM1 protein] (PMID 12615669, 17586618)
- 3,4-dihydroxyphenylethanol promotes the reaction [Lipopolysaccharides results in increased expression of TNF mRNA] (PMID 25866079)
- 3,4-dihydroxyphenylethanol promotes the reaction [Lipopolysaccharides results in increased secretion of TNF protein] (PMID 25866079)
- Colforsin inhibits the reaction [3,4-dihydroxyphenylethanol promotes the reaction [Lipopolysaccharides results in increased secretion of TNF protein]] (PMID 25866079)
- Dinoprostone inhibits the reaction [3,4-dihydroxyphenylethanol promotes the reaction [Lipopolysaccharides results in increased expression of TNF mRNA]] (PMID 25866079)
- Dinoprostone inhibits the reaction [3,4-dihydroxyphenylethanol promotes the reaction [Lipopolysaccharides results in increased secretion of TNF protein]] (PMID 25866079)
- 3,4-dihydroxyphenylethanol inhibits the reaction [Homocysteine results in increased expression of VCAM1 protein] (PMID 17586618)
- 3,4-dihydroxyphenylethanol inhibits the reaction [Lipopolysaccharides results in increased expression of VCAM1 mRNA] (PMID 12615669)
- 3,4-dihydroxyphenylethanol inhibits the reaction [Lipopolysaccharides results in increased expression of VCAM1 protein] (PMID 12615669)
- 3,4-dihydroxyphenylethanol inhibits the reaction [Tetradecanoylphorbol Acetate results in increased expression of VCAM1 protein] (PMID 12615669)

Effects on cell and tissue processes:
- 3,4-dihydroxyphenylethanol results in decreased cellular senescence, in Fibroblasts (PMID 21384152)
- 3,4-dihydroxyphenylethanol results in decreased reactive oxygen species biosynthetic process, in Fibroblasts (PMID 21384152)
